two-component system, NtrC family, response regulator HupR/HoxA
KEGG ortholog K19641
Symbol: hupR, hoxA

Pathways:
Two-component system (map02020)

Functional classification:
KEGG Orthology (KO) > Brite Hierarchies > Protein families: signaling and cellular processes > Two-component system
Two-component system > NtrC family > HupT-HupR (hydrogenase synthesis regulation)

Cross-references:
COG: COG0784 COG2204
GO: 0000156

References:
Van Soom C et al. Identification of a potential transcriptional regulator of hydrogenase activity in free-living Bradyrhizobium japonicum strains. Mol Gen Genet 239:235-40 (1993) PMID:8510650
